MNXR101368: L-malate transport to chloroplast by sodium-ion symport

Reaction: (S)-malate (MNXM1107192) [side 1] + Na(+) (MNXM27) [side 1] = (S)-malate (MNXM1107192) [side 2] + Na(+) (MNXM27) [side 2]
Mass and charge balanced. Transport between compartments.

The same reaction in each source database:
- BiGG MAL_na_th (L-malate transport to chloroplast by sodium-ion symport): L-Malate [chloroplast] + Sodium [chloroplast] = L-Malate [cytosol] + Sodium [cytosol]
- BiGG MAL_na_tm (L-malate transport to mitochondria by sodium-ion symport): L-Malate [mitochondrion] + Sodium [mitochondrion] = L-Malate [cytosol] + Sodium [cytosol]
- BiGG MALt4 (Namalate symporter): L-Malate [cytosol] + Sodium [cytosol] = L-Malate [extracellular] + Sodium [extracellular]
- BiGG MALt5 (Na+/malate symporter): L-Malate [periplasm] + Sodium [periplasm] = L-Malate [extracellular] + Sodium [extracellular]
- ModelSEED rxn05207 (Na+/malate symporter; L-malate transport by sodium-ion symport; L-malate transportby sodium-ion symport; MALt4): L-Malate [outside] + Na+ [outside] = L-Malate [inside] + Na+ [inside]
- ModelSEED rxn34241 (L-malate transport to chloroplast by sodium-ion symport; L-malate transport by sodium-ion symport; L-malate transportby sodium-ion symport; Na+/malate symporter; R_MAL(na)th): L-Malate [inside] + Na+ [inside] = L-Malate [outside] + Na+ [outside]
- ModelSEED rxn34242 (L-malate transport to mitochondria by sodium-ion symport; L-malate transport by sodium-ion symport; L-malate transportby sodium-ion symport; Na+/malate symporter; R_MAL(na)tm): L-Malate [inside] + Na+ [inside] = L-Malate [outside] + Na+ [outside]
- VMH MALNAt: L-malate [extracellular] + Sodium [extracellular] => L-malate [cytosol] + Sodium [cytosol]
- VMH MALNAtpp: Sodium [periplasm] + L-malate [periplasm] => L-malate [cytosol] + Sodium [cytosol]
